ABHD2 (abhydrolase domain containing 2)
Signalling relations curated in SPIKE. Organism: Homo sapiens.

- Interacts with: GORASP2 (IP) [PMID 16713569]; QKI (IP) [PMID 16713569]